Transcription factor: SP1 (Sp1 transcription factor) (part 2 of 4)
Species: Homo sapiens
Database: OmniPath curated transcription factor targets

Targets, with the resources that list them, continued:
- DCUN1D4: ENCODE-proximal
- DDA1: ENCODE-proximal
- DDAH2: ENCODE-proximal
- DDB1: CollecTRI, DoRothEA, TRRUST; PMID 12527763
- DDB2: CollecTRI, DoRothEA, TRRUST; PMID 12527763
- DDX17: ENCODE-distal
- DDX59: ENCODE-proximal
- DEGS2: ENCODE-distal
- DENND1C: ENCODE-distal
- DENND2D: ENCODE-distal
- DGCR8: ENCODE-proximal
- DHCR24: CollecTRI, DoRothEA, SIGNOR, TRRUST; PMID 22431021
- DHFR (dihydrofolate reductase): CollecTRI, DoRothEA, ExTRI, HTRI, HTRIdb, NTNU.Curated; PMID 11158299, 11389717, 12788094, 1597451, 1740417, 1820211, 1834700, 3945313 and 5 more
- DHRS2: ENCODE-proximal
- DLEC1: CollecTRI, DoRothEA, HTRI, HTRIdb; PMID 19116449
- DLK2: CollecTRI, ENCODE-distal, ExTRI; PMID 22185379
- DMBT1: ENCODE-distal
- DMKN (dermokine): ENCODE-distal
- DMRT1: CollecTRI, DoRothEA, ExTRI, TRRUST; PMID 11870074
- DMRT2: ENCODE-distal
- DNAJB5: ENCODE-proximal
- DNASE2: CollecTRI, DoRothEA, ExTRI, TRRUST; PMID 12694199
- DNM2: ENCODE-proximal
- DNMT1: CollecTRI, DoRothEA, ExTRI, NTNU.Curated, TFactS, TRRUST; PMID 12071960, 19201992, 19211935, 20570896, 23142053, 23457487
- DNMT3A: CollecTRI, DoRothEA, ExTRI, TRRUST; PMID 15362956
- DNMT3B: CollecTRI, DoRothEA, ExTRI, TRRUST; PMID 15362956
- DOK7: CollecTRI, ENCODE-distal, ExTRI, NTNU.Curated; PMID 21504746
- DOLPP1: ENCODE-proximal
- DPEP1: ENCODE-distal
- DPYSL2: CollecTRI, DoRothEA, ExTRI, NTNU.Curated, ReMap, TRRUST; PMID 15207709
- DRAM2: ENCODE-distal
- DRC10: ENCODE-proximal
- DRC3: ENCODE-proximal
- DRG2: CollecTRI, DoRothEA, DoRothEA-A, ExTRI, HTRI, HTRIdb, TRRUST; PMID 21296692
- DSC1: ENCODE-distal
- DSC2: ENCODE-distal
- DSC3: ENCODE-distal
- DSCR4: ENCODE-distal
- DSCR8: ENCODE-distal
- DSG1: ENCODE-distal
- DSG3: ENCODE-distal
- DUOX1: ENCODE-distal
- DUOXA1: CollecTRI, ENCODE-distal, ExTRI, NTNU.Curated; PMID 20060878
- DYNC1H1: ENCODE-distal
- E2F1: CollecTRI, DoRothEA, DoRothEA-A, ExTRI, FANTOM4, HTRI, HTRIdb, NTNU.Curated, RegNetwork, TFactS, TRED, TRRUST; PMID 10446910, 12697671, 18440323, 9054613
- E2F6: ENCODE-proximal
- EAPP: CollecTRI, DoRothEA, DoRothEA-A, ExTRI, GEREDB, HTRI, HTRIdb, TRRUST; PMID 18588995
- EBI3: ENCODE-distal
- ECE1: DoRothEA, ENCODE-distal, ReMap
- EDNRB (endothelin receptor type B): CollecTRI, DoRothEA, ExTRI, GEREDB, RegNetwork, TRED, TRRUST; PMID 16623715, 16921166
- EGF: CollecTRI, DoRothEA, ExTRI, TRRUST; PMID 10973489, 1282800, 12954631, 14518567, 15533438, 18365874, 19853299, 2833511 and 3 more
- EGFR: CollecTRI, DoRothEA, DoRothEA-A, ExTRI, GEREDB, HTRI, HTRIdb, NTNU.Curated, ORegAnno, PAZAR, ReMap, RegNetwork, TFactS, TRED, TRRD, TRRUST; PMID 10830317, 1282800, 15533438, 15665278, 16087726, 17616668, 18007664, 18202149 and 10 more
- EGLN3: DoRothEA, ENCODE-distal, ReMap
- EGR1 (early growth response 1): CollecTRI, DoRothEA, ExTRI, NTNU.Curated, RegNetwork, TRED, TRRUST; PMID 10082539, 10826704, 12637574, 18044710, 20427719, 8349585, 9282327
- EHF: ENCODE-distal
- EIF2AK3: ENCODE-proximal
- EIF3B: ENCODE-distal
- EIF4A1: ENCODE-proximal
- ELF4: CollecTRI, DoRothEA, GEREDB, TRRUST; PMID 15907486
- ELMO3: CollecTRI, DoRothEA, ExTRI, GEREDB, TRRUST; PMID 20127720
- ELN: CollecTRI, ENCODE-distal, ExTRI, NTNU.Curated; PMID 12055073, 21880723, 7896792
- ELP2: ENCODE-proximal
- EMC9: ENCODE-proximal
- ENG: CollecTRI, DoRothEA, ExTRI, GEREDB, SIGNOR, TRRUST; PMID 11432852, 12228247, 12433697, 21146604
- ENSA: ENCODE-proximal
- EPB41: ENCODE-distal
- EPB41L2: ENCODE-distal
- EPHX1: CollecTRI, DoRothEA, ExTRI, ORegAnno; PMID 24315822
- EPO: CollecTRI, DoRothEA, ExTRI, NTNU.Curated, RegNetwork, TRED, TRRUST; PMID 14741200, 22138754
- EPOR (erythropoietin receptor): CollecTRI, DoRothEA, ExTRI, JASPAR, TFactS, TRRD, TRRUST; PMID 21029371, 23577103, 7659529, 8521844
- EPS15: ENCODE-proximal
- EPS15L1: ENCODE-distal
- EPS8: DoRothEA, ENCODE-distal, ReMap
- ERBB2: CollecTRI, DoRothEA, ExTRI, TRRUST; PMID 12802284, 22553354
- ERBB3 (erb-b2 receptor tyrosine kinase 3): ENCODE-distal
- ERCC1 (ERCC excision repair 1, endonuclease non-catalytic subunit): DoRothEA, ENCODE-distal, ReMap
- ERVW-1: CollecTRI, DoRothEA, ExTRI, TRRUST; PMID 15888734
- ESR1: CollecTRI, DoRothEA, ExTRI, RegNetwork, TRED, TRRUST; PMID 10982795, 11345900, 12237165, 12429135, 15691879, 18006846, 19351845, 21191649 and 3 more
- ETFB: ENCODE-distal
- EVI5L: ENCODE-proximal
- EVL: ENCODE-distal
- EZH2: ENCODE-distal
- EZR: CollecTRI, DoRothEA, DoRothEA-A, ExTRI, HTRI, HTRIdb, TRRUST; PMID 19164283, 21628504
- F10: CollecTRI, DoRothEA, DoRothEA-A, HTRI, HTRIdb, TFactS, TRRD, TRRUST; PMID 8567696
- F2: CollecTRI, DoRothEA, ENCODE-proximal, ExTRI, GEREDB, TFactS; PMID 12911579
- F2R: CollecTRI, DoRothEA, DoRothEA-A, ExTRI, HTRI, HTRIdb, NTNU.Curated, TRRUST; PMID 12975361, 9494121
- F3 (coagulation factor III, tissue factor): CollecTRI, DoRothEA, DoRothEA-A, ExTRI, HTRI, HTRIdb, NTNU.Curated, TRRUST; PMID 10551840, 10707957, 12483323, 15636197, 7615158, 7876129, 8576248, 9081693 and 1 more
- F7 (coagulation factor VII): CollecTRI, DoRothEA, DoRothEA-A, ExTRI, HTRI, HTRIdb, TRRUST; PMID 8618898, 9716591
- FAAP24: ENCODE-proximal
- FABP1: ENCODE-proximal
- FABP5P3 (fatty acid binding protein 5 pseudogene 3): ENCODE-proximal
- FABP6: CollecTRI, DoRothEA, ExTRI, TRRUST; PMID 11684682
- FAHD2B: ENCODE-distal
- FAM117A: DoRothEA, ENCODE-distal, ENCODE-proximal, ReMap
- FANCA: ENCODE-distal
- FANCF (FA complementation group F): ENCODE-proximal
- FAS: CollecTRI, DoRothEA, ExTRI, NTNU.Curated, RegNetwork, TFactS, TRED, TRRD, TRRUST; PMID 10022897, 10871852, 22084312, 9261184, 9300785
- FASLG: CollecTRI, DoRothEA, DoRothEA-A, ExTRI, HTRI, HTRIdb, NTNU.Curated, TFactS, TRRUST; PMID 10075666, 10671224, 10754388, 11053446, 11254710, 11745351, 11970950, 12655294 and 7 more
- FBH1: ENCODE-proximal
- FBLN1: CollecTRI, DoRothEA, ExTRI, TRRUST; PMID 11829738
- FBN1: CollecTRI, DoRothEA, ExTRI, TRRUST; PMID 23860323
- FBP1: CollecTRI, DoRothEA, TRRUST; PMID 11023824
- FBXO24: ENCODE-proximal
- FBXO31: ENCODE-proximal
- FBXO33: ENCODE-proximal
- FCER2: ENCODE-distal
- FCRL2: ENCODE-distal
- FCRL5: ENCODE-distal
- FDFT1: ENCODE-distal, ENCODE-proximal
- FDPS: ENCODE-proximal
- FES: CollecTRI, DoRothEA, ExTRI, RegNetwork, TRED, TRRUST; PMID 1874737, 8657143
- FGD5: ENCODE-distal
- FGFBP1: CollecTRI, DoRothEA, ExTRI, TRRUST; PMID 10871606
- FGFR1: CollecTRI, DoRothEA, ExTRI, NTNU.Curated, TFactS, TRRUST; PMID 11756440, 12799440, 15811856, 17628354, 18811981, 22433836, 22689881, 23569208 and 2 more
- FGFR3 (fibroblast growth factor receptor 3): CollecTRI, DoRothEA, HOCOMOCO, TRRUST; PMID 22334592
- FGL1: ENCODE-distal
- FGL2: CollecTRI, DoRothEA, ExTRI, RegNetwork, TRED, TRRUST; PMID 11170750, 12752447, 16709865
- FKBP14: ENCODE-proximal
- FLAD1: ENCODE-proximal
- FMNL1: ENCODE-distal
- FMOD: ENCODE-distal
- FMR1: CollecTRI, DoRothEA, DoRothEA-A, ExTRI, FANTOM4, HTRI, HTRIdb, SIGNOR, TRRUST; PMID 10612627, 15175277, 15479157, 16500891, 16886907, 9328468
- FN1: CollecTRI, DoRothEA, DoRothEA-A, ExTRI, GEREDB, HTRI, HTRIdb, NTNU.Curated, PAZAR, RegNetwork, TRED; PMID 10421838, 1404598, 15608673, 15908479, 16341057, 1845987, 2170405, 2542772 and 4 more
- FNDC5: ENCODE-distal
- FOLR1: CollecTRI, DoRothEA, ExTRI, GEREDB, NTNU.Curated, TRRUST; PMID 12566316, 17192405
- FOS: CollecTRI, DoRothEA, DoRothEA-A, ExTRI, FANTOM4, HTRI, HTRIdb, TFactS, TRRD, TRRUST; PMID 10082538, 17626239, 9528985
- FOXM1: CollecTRI, DoRothEA, ExTRI, NTNU.Curated, TRRUST; PMID 20372080, 23598278
- FPGS: CollecTRI, DoRothEA, ExTRI, TRRUST; PMID 20072153
- FRYL: ENCODE-proximal
- FURIN: CollecTRI, DoRothEA, DoRothEA-A, HTRI, HTRIdb, RegNetwork, TRED; PMID 8132667
- FUT3: ENCODE-distal
- FUT4: CollecTRI, DoRothEA, ExTRI, TRRUST; PMID 23959823
- FXR2: CollecTRI, DoRothEA, ExTRI, FANTOM4, TRRUST; PMID 16886907
- FXYD3: ENCODE-distal
- FZD2 (frizzled class receptor 2): ENCODE-distal
- G3BP1: ENCODE-proximal
- G6PC1: ENCODE-proximal
- GAGE1: ENCODE-distal
- GAGE12F: ENCODE-distal
- GAGE2C: ENCODE-distal
- GAGE2D: ENCODE-distal
- GAGE4: ENCODE-distal
- GAST: CollecTRI, DoRothEA, DoRothEA-A, ExTRI, HTRI, HTRIdb, RegNetwork, TRED, TRRUST; PMID 10075714, 10448078, 10580833, 10679190, 10751319, 14670968, 15613302, 17889508 and 9 more
- GATA1: CollecTRI, ENCODE-distal, GEREDB; PMID 18195733, 7858429
- GATA3: CollecTRI, DoRothEA, ENCODE-distal, ExTRI, NTNU.Curated, TRRUST; PMID 15486968
- GATAD2A: DoRothEA, ENCODE-proximal, ReMap
- GATAD2B: ENCODE-proximal
- GBF1: ENCODE-proximal
- GCLC: CollecTRI, DoRothEA, ENCODE-proximal, ExTRI, ReMap, TRRUST; PMID 15342415, 18245173, 23133636
- GCNT1: CollecTRI, DoRothEA, HTRI, HTRIdb; PMID 17530395
- GCSAM: ENCODE-distal
- GDA: CollecTRI, DoRothEA, ExTRI, NTNU.Curated, TRRUST; PMID 11369448
- GDF5: CollecTRI, DoRothEA, ExTRI, TRRUST; PMID 23825960, 24861163
- GFER: CollecTRI, DoRothEA, DoRothEA-A, HTRI, HTRIdb, SIGNOR, TRRUST; PMID 18513187
- GFI1: ENCODE-distal
- GFM2: ENCODE-distal
- GFRA1: ENCODE-distal
- GGH: CollecTRI, SIGNOR; PMID 31739835
- GH2: CollecTRI, DoRothEA, RegNetwork, TRED, TRRUST; PMID 1427648
- GIPR: CollecTRI, DoRothEA, ExTRI, NTNU.Curated, TRRUST; PMID 16087722, 16403775
- GJA1: CollecTRI, DoRothEA, ExTRI, NTNU.Curated, RegNetwork, TRED, TRRUST; PMID 10421804, 11255234, 16652385, 18513187, 19339281, 19679555, 22549838
- GJB3: ENCODE-distal
- GJB4: ENCODE-distal
- GJB5: ENCODE-distal
- GLRX5: ENCODE-proximal
- GM2A: CollecTRI, DoRothEA, TRRUST; PMID 10987359
- GMPS: ENCODE-distal
- GNA15: ENCODE-distal
- GNAZ: ENCODE-proximal
- GNB1L: ENCODE-proximal
- GNGT2 (G protein subunit gamma transducin 2): ENCODE-distal
- GNPDA2: ENCODE-distal
- GOLPH3L: ENCODE-distal
- GOT1: ENCODE-proximal
- GP1BB: ENCODE-proximal
- GPR108: ENCODE-proximal
- GPR132: ENCODE-distal
- GPR15LG: ENCODE-distal
- GPR18: ENCODE-distal
- GPR183: ENCODE-distal
- GPR39: CollecTRI, DoRothEA, ExTRI, TRRUST; PMID 17488974
- GPR55: ENCODE-distal
- GPR65: ENCODE-distal
- GPR87: ENCODE-distal
- GRAMD2B: ENCODE-distal
- GRAP2: ENCODE-distal
- GRHL3 (grainyhead like transcription factor 3): ENCODE-distal
- GRIA1: CollecTRI, ENCODE-distal, ExTRI; PMID 24576410
- GRIN1: CollecTRI, DoRothEA, ExTRI, ReMap, TFactS, TRRUST; PMID 11571288, 12425938, 15950782, 20381604, 7706322, 9748305
- GRK2: CollecTRI, DoRothEA, TRRUST; PMID 12423667
- GSC: ENCODE-distal
- GSDMA: ENCODE-distal
- GSDME: ENCODE-distal
- GSPT1: CollecTRI, DoRothEA, TRRUST; PMID 22580340
- GSTP1: CollecTRI, DoRothEA, ExTRI, TFactS, TRRD, TRRUST; PMID 11481261, 11606500, 11960994, 11967987, 12502798, 19856314, 22425687, 22580340 and 1 more
- GTF2H2: ENCODE-distal
- GTPBP1: ENCODE-proximal
- GTPBP2: ENCODE-distal
- GTPBP3: ENCODE-proximal
- H1-1: ENCODE-distal
- H1-3 (H1.3 linker histone, cluster member): ENCODE-distal
- H1-4: ENCODE-distal
- H1-6: CollecTRI, ENCODE-distal, ExTRI, GEREDB; PMID 12210738, 8867811
- H2AC1: ENCODE-distal
- H2AC12: ENCODE-proximal
- H2AC14: ENCODE-proximal
- H2AC17: ENCODE-proximal
- H2AC20: ENCODE-proximal
- H2AC6: ENCODE-distal, ENCODE-proximal
- H2AC7: ENCODE-proximal
- H2AC8: ENCODE-distal, ENCODE-proximal
- H2AJ: ENCODE-proximal
- H2AZ1: CollecTRI, DoRothEA, HTRI, HTRIdb; PMID 7880446
- H2AZ2: ENCODE-proximal
- H2BC11: ENCODE-proximal
- H2BC12: ENCODE-proximal
- H2BC13: ENCODE-proximal
- H2BC14: ENCODE-proximal
- H2BC15: ENCODE-proximal
- H2BC17: ENCODE-proximal
- H2BC18: ENCODE-distal
- H2BC21 (H2B clustered histone 21): ENCODE-distal, ENCODE-proximal
- H2BC3: ENCODE-proximal
- H2BC5: ENCODE-distal, ENCODE-proximal
- H2BC6: ENCODE-distal, ENCODE-proximal
- H2BC9: ENCODE-distal
- H3-3B: CollecTRI, ENCODE-proximal, GEREDB; PMID 12909349
- H3C3: ENCODE-distal, ENCODE-proximal
- H4C9: CollecTRI, DoRothEA, ENCODE-distal, ENCODE-proximal, HTRI, HTRIdb, TRRUST; PMID 7779811
- HAPSTR1: ENCODE-proximal
- HAS2: CollecTRI, DoRothEA, ExTRI, GEREDB, NTNU.Curated, TRRUST; PMID 16603733, 21795679
- HAS3 (hyaluronan synthase 3): ENCODE-distal
- HBEGF: CollecTRI, DoRothEA, ExTRI, GEREDB, PAZAR, TRRUST; PMID 15761212, 19201846, 22641673, 14764442
- HBP1: ENCODE-proximal
- HBZ: CollecTRI, DoRothEA, ExTRI, RegNetwork, TRED, TRRUST; PMID 22696638, 2403638
- HCFC1: ENCODE-distal
- HCN2: CollecTRI, DoRothEA, GEREDB, JASPAR, TRRUST; PMID 19471099
- HCN4: CollecTRI, DoRothEA, GEREDB, TRRUST; PMID 19471099
- HCST: ENCODE-distal
- HDAC1: ENCODE-distal
- HDAC4: CollecTRI, DoRothEA, ReMap, TRRUST; PMID 16280357
- HDGFL2: ENCODE-proximal
- HEMGN: ENCODE-distal
- HEPH: ENCODE-distal
- HEY1: ENCODE-distal
- HGF: CollecTRI, DoRothEA, ExTRI, NTNU.Curated, SIGNOR, TRRUST; PMID 12482909, 17967179, 9223667, 37973952
- HIF1AN: KEGG
- HIRA: ENCODE-proximal
- HLA-DMA: ENCODE-distal
- HLA-DMB: ENCODE-distal
- HLA-DPA1 (major histocompatibility complex, class II, DP alpha 1): ENCODE-distal
- HLA-DPB1: ENCODE-distal
- HLA-DQA1: CollecTRI, ENCODE-distal, ExTRI; PMID 19750005
- HLA-DQA2: ENCODE-distal
- HLA-DQB1: CollecTRI, ENCODE-distal, ExTRI; PMID 8955122
- HLA-DRA (major histocompatibility complex, class II, DR alpha): ENCODE-distal
- HLA-DRB1: CollecTRI, ENCODE-distal, ExTRI; PMID 14561739, 15142888, 18097593, 20515942
- HLA-G: CollecTRI, DoRothEA, RegNetwork, TRED, TRRUST; PMID 11137218
- HMGA1: CollecTRI, DoRothEA, ExTRI, TRRUST; PMID 12665574, 17510387, 22389255
- HMGA2: CollecTRI, DoRothEA, ExTRI, FANTOM4, GEREDB, NTNU.Curated, RegNetwork, TRED, TRRUST; PMID 10471823, 10558886, 11802722
- HMGCR: ENCODE-proximal
- HMGCS1: ENCODE-proximal
- HMSD: ENCODE-distal
- HNF1A: ENCODE-proximal
- HNF4A (hepatocyte nuclear factor 4 alpha): CollecTRI, DoRothEA, ENCODE-proximal, ExTRI, RegNetwork, TFactS, TRED, TRRD, TRRUST; PMID 15651981, 19540905, 23307400
- HNMT: ENCODE-proximal
- HNRNPA1: ENCODE-proximal
- HNRNPAB: ENCODE-proximal
- HNRNPC: ENCODE-proximal
- HNRNPL: DoRothEA, ENCODE-proximal, ReMap
- HNRNPR: ENCODE-distal
- HNRNPUL1: ENCODE-proximal
- HOMEZ: ENCODE-proximal
- HOXB7: CollecTRI, DoRothEA, RegNetwork, TRED, TRRUST; PMID 12697323
- HOXB9: ENCODE-distal
- HPR: CollecTRI, DoRothEA, DoRothEA-A, HTRI, HTRIdb, TRRUST; PMID 12088866
- HRAS: CollecTRI, DoRothEA, ExTRI, HOCOMOCO, NTNU.Curated, RegNetwork, TRED, TRRUST; PMID 11559711, 1776841, 21931711, 3012774, 8027084, 8106522, 8208618
- HSD11B2: CollecTRI, DoRothEA, ExTRI, HOCOMOCO, NTNU.Curated, TRRUST; PMID 17551100, 20427719, 21411560, 23714681
- HSD17B1: CollecTRI, DoRothEA, RegNetwork, TFactS, TRED, TRRUST; PMID 9231796
- HSD17B11: CollecTRI, DoRothEA, ExTRI, TRRUST; PMID 21549806
- HSD17B2: CollecTRI, DoRothEA, DoRothEA-A, ExTRI, HTRI, HTRIdb, NTNU.Curated, TRRUST; PMID 16807381, 18270252
- HSD3B1: CollecTRI, DoRothEA, DoRothEA-A, HTRI, HTRIdb, TRRUST; PMID 8584035
- HSH2D: ENCODE-distal
- HSP90B1: ENCODE-proximal
- HSPA1A: CollecTRI, DoRothEA, DoRothEA-A, PAZAR, TFactS, TRRD; PMID 1508207, 1717345, 2674689
- HSPA1B: CollecTRI, ENCODE-proximal, ExTRI; PMID 10704399, 18434628, 19336471
- HSPA5: ENCODE-proximal
- HSPB1: CollecTRI, DoRothEA, DoRothEA-A, ExTRI, HTRI, HTRIdb, ReMap, RegNetwork, TRED; PMID 8923463, 9328340
- HTR1A: CollecTRI, DoRothEA, DoRothEA-A, PAZAR, RegNetwork, TFactS, TRED, TRRUST; PMID 8626793
- HTRA1: ENCODE-distal
- HTT: CollecTRI, DoRothEA, ExTRI, JASPAR, TRRUST; PMID 20018729, 22399227
- HVCN1: ENCODE-distal
- HYAL1: CollecTRI, DoRothEA, SIGNOR, TRRUST; PMID 18718911
- ICAM1: CollecTRI, DoRothEA, ExTRI, NTNU.Curated, TRRUST; PMID 11788788, 15480988, 15860735, 23098564, 23551616
- ICAM3: ENCODE-distal
- ICAM4: ENCODE-distal
- ICAM5: ENCODE-distal
- ID1: CollecTRI, DoRothEA, ENCODE-proximal, ReMap, SIGNOR; PMID 18025157
- ID2: DoRothEA, ENCODE-proximal, ReMap
- ID4: CollecTRI, DoRothEA, TRRUST; PMID 9516472
- IDI1: ENCODE-proximal
- IFI27: ENCODE-distal
- IFIT1: ENCODE-distal
- IFNGR1: CollecTRI, DoRothEA, ExTRI, RegNetwork, TRED, TRRUST; PMID 11477089, 17339358
- IFT27: ENCODE-proximal
- IGF1R: CollecTRI, DoRothEA, ExTRI, ReMap, RegNetwork, TFactS, TRED, TRRUST; PMID 10720440, 10982795, 15345673, 17014845, 17049831, 17170218, 17486080, 21447702 and 2 more
- IGF2: CollecTRI, DoRothEA, DoRothEA-A, ExTRI, HTRI, HTRIdb, JASPAR, TRRUST; PMID 10606246, 11165040, 11327698, 11336542, 12804776, 8405433, 9610618, 9620554
- IGFBP1: CollecTRI, DoRothEA, DoRothEA-A, ENCODE-proximal, GEREDB, HTRI, HTRIdb, RegNetwork, TRED, TRRUST; PMID 2849945, 8544848, 9329821
- IGFBP3: CollecTRI, DoRothEA, ExTRI, RegNetwork, TRED, TRRUST; PMID 11517158, 12200149, 15247904
- IGFBP4: CollecTRI, DoRothEA, DoRothEA-A, ExTRI, HTRI, HTRIdb, TRRUST; PMID 10342835
- IGFL1: ENCODE-distal
- IGFL3: ENCODE-distal
- IKZF3: ENCODE-distal
- IL10: CollecTRI, CytReg, DoRothEA, DoRothEA-A, ExTRI, HTRI, HTRIdb, NTNU.Curated, ORegAnno, PAZAR, RegNetwork, TRED, TRRUST; PMID 10657644, 10861063, 10903771, 11278848, 12493739, 12847250, 15972681, 16413748 and 10 more
- IL12B: CollecTRI, CytReg, DoRothEA, DoRothEA-A, ExTRI, HTRI, HTRIdb, RegNetwork, TRED; PMID 15270850, 16518544, 19134014, 20121399
- IL12RB1: ENCODE-distal
- IL1A: CollecTRI, CytReg, DoRothEA, DoRothEA-A, ExTRI, HTRI, HTRIdb, RegNetwork, TRED; PMID 11051106, 15863387, 17312152, 17906119, 21139583
- IL2: CollecTRI, CytReg, DoRothEA, ExTRI, RegNetwork, TRED, TRRUST; PMID 10656874, 12560487, 8814256, 9175624, 9756940
- IL21R: CollecTRI, DoRothEA, ENCODE-distal, ExTRI, HTRI, HTRIdb, NTNU.Curated; PMID 16260592
- IL2RB: CollecTRI, DoRothEA, GEREDB, RegNetwork, TRED, TRRUST; PMID 9199305
- IL2RG: ENCODE-distal
- IL3: CollecTRI, DoRothEA, ExTRI, RegNetwork, TRED, TRRUST; PMID 23226269, 8454603
- IL4I1: ENCODE-distal
- IL6: CollecTRI, CytReg, DoRothEA, ExTRI, NTNU.Curated, TRRUST; PMID 15688401, 18502099, 21518763, 7499267
- IL7: ENCODE-distal
- IL7R: ENCODE-distal
- IMPDH2: CollecTRI, DoRothEA, RegNetwork, TRED, TRRUST; PMID 7896827
- ING1: DoRothEA, ENCODE-proximal, ReMap
- INO80C: ENCODE-proximal
- INPP5J (inositol polyphosphate-5-phosphatase J): CollecTRI, DoRothEA, ExTRI, TRRUST; PMID 23443536
- INSR: CollecTRI, DoRothEA, ExTRI, ReMap, RegNetwork, TRED, TRRUST; PMID 12665574, 12706836, 1311316, 15131018, 16707431, 18310298, 22033326, 7776968 and 1 more
- INTS10 (integrator complex subunit 10): ENCODE-proximal
- IQCE: ENCODE-distal
- IQCH: ENCODE-proximal
- IRAG2: ENCODE-distal
- IRF2: ENCODE-distal
- IRF5: CollecTRI, DoRothEA, TRRUST; PMID 20127100
- IRS2: CollecTRI, DoRothEA, DoRothEA-A, ExTRI, HTRI, HTRIdb, TRRUST; PMID 19755487, 19875459
- IRX4: ENCODE-distal
- ISG20: CollecTRI, DoRothEA, TRRUST; PMID 10871365
- ISOC2: ENCODE-proximal
- ITGA2: CollecTRI, DoRothEA, DoRothEA-A, ExTRI, HTRI, HTRIdb, RegNetwork, TFactS, TRED, TRRUST; PMID 11238113, 11313353, 20090957, 8887648
- ITGA5 (integrin subunit alpha 5): CollecTRI, DoRothEA, DoRothEA-A, ExTRI, GEREDB, HTRI, HTRIdb, TFactS, TRRUST; PMID 15825163, 18775869, 22227038, 24130169
- ITGAD: CollecTRI, DoRothEA, ExTRI, TFactS, TRRD, TRRUST; PMID 10722744, 15087465
- ITGAL: DoRothEA, ENCODE-distal, RegNetwork, TRED
- ITGAM: CollecTRI, DoRothEA, ExTRI, PAZAR, RegNetwork, TRED; PMID 8096519, 8955212, 9295357
- ITGAV: CollecTRI, DoRothEA, ExTRI, RegNetwork, TFactS, TRED, TRRD, TRRUST; PMID 10504395, 12136940, 23319049, 23345412
- ITGAX: CollecTRI, DoRothEA, DoRothEA-A, ENCODE-distal, ExTRI, HTRI, HTRIdb, RegNetwork, TRED, TRRUST; PMID 11937543, 7678251, 8649405, 9250811, 9295016, 9360988
- ITGB1BP1 (integrin subunit beta 1 binding protein 1): ENCODE-distal
- ITGB2: CollecTRI, DoRothEA, ExTRI, TRRUST; PMID 8670251, 9582348
- ITGB3: CollecTRI, DoRothEA, ExTRI, TRRUST; PMID 23319049, 9632663
- ITGB4: ENCODE-distal
- IVL: CollecTRI, DoRothEA, DoRothEA-A, ExTRI, GEREDB, HTRI, HTRIdb, NTNU.Curated, TFactS, TRRD, TRRUST; PMID 15025563, 15191537, 16374477, 17882273, 9512462, 9895295
- JPH4: ENCODE-proximal
- JPT1: ENCODE-proximal
- JUN: CollecTRI, DoRothEA, DoRothEA-A, ExTRI, FANTOM4, GEREDB, PAZAR, RegNetwork, TRED; PMID 1406636, 17502875, 19437621, 20148354, 8355696, 8892460, 9054614
- JUP (junction plakoglobin): DoRothEA, ENCODE-distal, ENCODE-proximal, ReMap, RegNetwork, TRED
- KANSL3: ENCODE-proximal
- KAT6B: ENCODE-proximal
- KATNB1: ENCODE-proximal
- KCNH2: CollecTRI, DoRothEA, ExTRI, NTNU.Curated, TRRUST; PMID 17311278
- KCNQ2: CollecTRI, DoRothEA, ExTRI, GEREDB, NTNU.Curated, TRRUST; PMID 20926649
- KCNQ3: CollecTRI, DoRothEA, ExTRI, GEREDB, NTNU.Curated, TRRUST; PMID 20926649
- KCTD10: CollecTRI, DoRothEA, ExTRI, GEREDB, HTRI, HTRIdb; PMID 19154347
- KCTD11: CollecTRI, DoRothEA, ExTRI, GEREDB, JASPAR, TRRUST; PMID 20591193
- KCTD20: ENCODE-distal
- KCTD9: ENCODE-proximal
- KDM4B: ENCODE-proximal
- KDM5B: CollecTRI, ENCODE-distal, ExTRI; PMID 24481781
- KDR: CollecTRI, DoRothEA, DoRothEA-A, ExTRI, HTRI, HTRIdb, TRRUST; PMID 12067897, 12560084, 14684628, 15111490, 16574784, 16678129, 18006642, 19469899 and 4 more
